Therapeutic targets of the androgen receptor signaling pathway
Androgen Receptor Antagonists in Castration-Resistant Prostate Cancer. Dana Rathkopf, et al. Cancer J. ;19(1):43-49. PMC3788593, F2
